MNXR104983: Tyramine O-sulfate exchange

Reaction: sulfuric acid [4-(2-aminoethyl)phenyl] ester (MNXM13201) [side 1] = sulfuric acid [4-(2-aminoethyl)phenyl] ester (MNXM13201) [side 2]
Mass and charge balanced. Transport between compartments.

The same reaction in each source database:
- BiGG EX_tymsf_e (Tyramine O-sulfate exchange): Tyramine O-sulfate [model boundary] = Tyramine O-sulfate [extracellular]
- BiGG TYMSFt (Tyramine O-sulfate transport (diffusion)): Tyramine O-sulfate [extracellular] = Tyramine O-sulfate [cytosol]
- VMH TYMSFt: Tyramine O-sulfate [cytosol] => Tyramine O-sulfate [extracellular]
